EC 4.3.1.13: carbamoyl-serine ammonia-lyase

Reaction catalysed:
- O-carbamoyl-L-serine + H2O + H(+) = pyruvate + 2 NH4(+) + CO2
Other names: O-carbamoyl-L-serine deaminase
Comments:
- The enzyme cleaves a carbon-oxygen bond, releasing CO2, ammonia, and an unstable enamine product that tautomerizes to an imine form, which undergoes a hydrolytic deamination to form pyruvate and a second ammonia molecule.
- The latter reaction, which can occur spontaneously, can also be catalyzed by EC 3.5.99.10.
Class: Lyases (EC 4.-.-.-) > Carbon-nitrogen lyases (EC 4.3.-.-) > Ammonia-lyases (EC 4.3.1.-)
Rhea reactions: O-carbamoyl-L-serine + H2O + H(+) = pyruvate + 2 NH4(+) + CO2 (RHEA:15445)
